Relations of Homo sapiens EIF4ENIF1 in Comparative Toxicogenomics Database, through Pathway Commons
This database curates links between chemicals and genes. Its gene-to-gene pairs are inferred by rule, often only because both genes are linked to the same chemical, so the cited papers may not show a direct effect.

EIF4ENIF1 has its expression controlled by INS [PMID 28628672].
EIF4ENIF1 is affected by 2-methylcholine [PMID 21179406]; 3-isobutyl-1-methyl-7H-xanthine [PMID 28628672]; Arsenic [PMID 25304211]; FR900359 [PMID 37730182]; Lactic Acid [PMID 30851411]; aflatoxin B1 [PMID 27153756]; all-trans-retinoic acid [PMID 33167477]; benzene [PMID 19162166]; bisphenol A [PMID 21786754, 22574217]; bisphenol F [PMID 28628672]; caffeine [PMID 35688186]; copper(II) sulfate [PMID 19549813]; cyclosporin A [PMID 25562108]; dexamethasone [PMID 28628672]; formaldehyde [PMID 20655997]; indometacin [PMID 28628672]; menadione [PMID 20044591]; ribonucleotide; sodium arsenite [PMID 25923732]; valproic acid [PMID 23179753, 25979313, 28001369].
EIF4ENIF1 is in a complex with EIF4E.